MNXR110230: 3-hydroxy-2,6-dimethyl-5-methylene-heptanoyl-CoA dehydrogenase

Reaction: NADH (MNXM10) + H(+) (MNXM1) + 2,6-Dimethyl-5-methylene-3-oxo-heptanoyl-CoA (MNXM739336) = 3-Hydroxy-2,6-dimethyl-5-methylene-heptanoyl-CoA (MNXM1104611) + NAD(+) (MNXM8)
Mass and charge balanced.
Compounds:
- NADH (MNXM10; chebi:57945), C21H27N7O14P2, charge -2, SMILES NC(=O)C1=CN([C@@H]2O[C@H](COP(=O)([O-])OP(=O)([O-])OC[C@H]3O[C@@H](N4C=NC5=C4N=CN=C5N)[C@H](O)[C@@H]3O)[C@@H](O)[C@H]2O)C=CC1
- H(+) (MNXM1; mnx:PROTON), H, charge 1, SMILES [H+]
- 2,6-Dimethyl-5-methylene-3-oxo-heptanoyl-CoA (MNXM739336; keggC:C11948), C31H50N7O18P3S, charge 0, SMILES C=C(CC(=O)C(C)C(=O)SCCNC(=O)CCNC(=O)[C@H](O)C(C)(C)COP(=O)(O)OP(=O)(O)OC[C@H]1O[C@@H](N2C=NC3=C2N=CN=C3N)[C@H](O)[C@@H]1OP(=O)(O)O)C(C)C
- 3-Hydroxy-2,6-dimethyl-5-methylene-heptanoyl-CoA (MNXM1104611; keggC:C11947), C31H52N7O18P3S, charge 0, SMILES C=C(CC(O)C(C)C(=O)SCCNC(=O)CCNC(=O)[C@H](O)C(C)(C)COP(=O)(O)OP(=O)(O)OC[C@H]1O[C@@H](N2C=NC3=C2N=CN=C3N)[C@H](O)[C@@H]1OP(=O)(O)O)C(C)C
- NAD(+) (MNXM8; chebi:57540), C21H26N7O14P2, charge -1, SMILES NC(=O)C1=CC=C[N+]([C@@H]2O[C@H](COP(=O)([O-])OP(=O)([O-])OC[C@H]3O[C@@H](N4C=NC5=C4N=CN=C5N)[C@H](O)[C@@H]3O)[C@@H](O)[C@H]2O)=C1
EC numbers: 1.1.-.-

The same reaction in each source database:
- KEGG R06413 (3-hydroxy-2,6-dimethyl-5-methylene-heptanoyl-CoA dehydrogenase): 3-Hydroxy-2,6-dimethyl-5-methylene-heptanoyl-CoA + NAD+ <=> 2,6-Dimethyl-5-methylene-3-oxo-heptanoyl-CoA + NADH + H+
- ModelSEED rxn04276 (3-Hydroxy-2,6-dimethyl-5-methylene-heptanoyl-CoA dehydrogenase; R06413): NAD + 3-Hydroxy-2,6-dimethyl-5-methylene-heptanoyl-CoA = NADH + H+ + 2,6-Dimethyl-5-methylene-3-oxo-heptanoyl-CoA
